# CoREST transcriptional corepressor complex, RCOR3-HDAC2 variant
Organism: Homo sapiens
Complex Portal accession: CPX-9069
Also called: RCOR1-LST1-HDAC1 complex
Assembly: Heterotrimer

Class I histone deacetylase complex unique in containing both histone demethylase and deacetylase enzymes, KDM1A and HDAC1/2 respectively. Acts as a transcriptional repressor, by acting as an epigenetic eraser removing methyl and acetyl groups from histone tails. This results in the loss of binding sites for regulatory reader proteins and causes chromatin compaction by restoring the positive charge on histone tails. Regulates neuronal differentiation gene expression and stem cell fate and development.

Properties: The RCOR protein serves as a scaffold for complex assembly. HDAC1/2 and KDM1A enzymes are sited at opposite ends of the RCOR molecule. However their enzymatic activities have been shown to be coupled and they mutually influence each other. The RCOR protein also acts to bind the complex to nucleosomal DNA.

Gene Ontology: FAD-dependent H3K4me/H3K4me3 demethylase activity (GO:0140682); transcription repressor complex (GO:0017053); histone H3K9 deacetylase activity (GO:0032129); negative regulation of DNA-templated transcription (GO:0045892)

Components:
1. FAD(3-) (CHEBI:57692), 1 copy
2. KDM1A (Lysine-specific histone demethylase 1A, UniProt O60341), 1 copy
3. HDAC2 (Histone deacetylase 2, UniProt Q92769), 1 copy
4. RCOR3 (REST corepressor 3, UniProt Q9P2K3), 1 copy

EC: 1.14.99.66, 3.5.1.98
Rhea reactions: RHEA:58196, RHEA:60244
Evidence: biological system reconstruction evidence based on paralogy evidence used in manual assertion (ECO:0005546)
References: PMID 32101746, PMID 16885027, PMID 16140033